Pathway figure: Breast cancer signaling pathway
Paper: Computational discovery of dynamic cell line specific Boolean networks from multiplex time-course data. Misbah Razzaq, et al. PLoS Comput Biol. 2018 Oct;14(10):e1006538. PMC6224120, Fig 2
Possible Homo sapiens genes, matched automatically to the figure's text: YWHAZ, RPTOR, MTOR, MAPK14, YWHAB, IGF1, HGF, MAPK3, FGF1, EGF, EGFR, NRG1, KDR, PGR, IRS1, PIK3R1, NRAS, STAT3, PIK3CA, DIABLO, TP53BP1, CASP9, BIRC2, CASP3, CASP7, PEA15, PARP1, MAPT, SYK, BAD, EEF2, EIF4E, BCL2L1, SMAD3, GATA3, SMAD4, AR, PI3

Caption: This figure shows the reconstructed signaling network from a combination of databases. An arrow shows the positive regulatory relationship between two proteins, while a T shaped arrow indicates inhibition. Green nodes are stimuli, blue nodes are readouts, white nodes are unmeasured or unobserved, and blue nodes with a red border represent inhibitors and readouts at the same time. Please note that in the node labels, we have added the phosphorylation sites to the protein names in order to connect them to the experimental measurements.
